Relations of Homo sapiens CD3D in NCI Pathway Interaction Database, through Pathway Commons
The pairs below are inferred automatically from reactions and complexes. Any citations are for those, not for the pair itself.

CD3D catalyses a step that follows the step catalysed by AGT [PMID 1883394, 8125934, 9846481, 10677043, 11287959, 11355880 and 11 more]; PTP4A3 [PMID 1883394, 8125934, 9846481, 10677043, 11287959, 11355880 and 11 more].